BAG1: pathway-derived functional interactions
Reactome functional interaction network. Organism: Homo sapiens.

- BAG1 acts on [catalysis] HSPA1B.
- BAG1 is functionally linked, without direction, to [same complex, shared input] FOS, JUN.
- BAG1 is inhibited by (-) [inhibition] ST13.